Illustration of Altered Glucose Dependency in Drug-Resistant Cancer Cells
The Illustration of Altered Glucose Dependency in Drug-Resistant Cancer Cells. Kausik Bishayee, et al. Int J Mol Sci. 2023 Sep;24(18):13928. PMC10530558, F4

The dynamic microenvironment metabolism is used for symbiotic metabolic reprogramming in tumors. Cancer’s metabolic dependence can be reprogrammed by environmental stress. This suggests that cancer cells may employ a variety of catabolic metabolites to generate energy (acronyms: GLUT: glucose transporters, MTC: monocarboxylate transporters, TCA cycle: tricarboxylic acid cycle, FAO: fatty acid oxidation, ATP: adenosine triphosphate, NADH: reduced nicotinamide adenine dinucleotide, PPP: pentose phosphate pathway, OXPHOS: oxidative phosphorylation). (This figure was drawn using the Bio Render app).

Candidate Homo sapiens genes, from OCR of the figure and alias matching: SLC2A1, ATP8A2, SLC16A1, MCAT, MCPH1
